Organism: Homo sapiens

Regulation collected from pathway and interaction resources:
Binding partners, no direction known: HIF1A [HINT, HPRD, IntAct, SPIKE; PMID 33961781, 16189514, 31515488]

Intercellular roles and location: intracellular

Target: SSX4
Identifier: O60224
Protein name: Protein SSX4